MNXR183558: reaction in the MetaNetX namespace

Reaction: H(+) (MNXM1) + O2 (MNXM735438) + NADPH (MNXM738702) + (2-ethylpyridin-4-yl)(imino)methanesulfinate (MNXM818460) = sulfur dioxide (MNXM4835) + NADP(+) (MNXM5) + 2-ethyl-4-amidopyridine (MNXM818461) + H2O (WATER)
Mass and charge balanced.
Compounds:
- H(+) (MNXM1; mnx:PROTON), H, charge 1, SMILES [H+]
- O2 (MNXM735438; chebi:15379), O2, charge 0, SMILES O=O
- NADPH (MNXM738702; chebi:57783), C21H26N7O17P3, charge -4, SMILES NC(=O)C1=CN([C@@H]2O[C@H](COP(=O)([O-])OP(=O)([O-])OC[C@H]3O[C@@H](N4C=NC5=C4N=CN=C5N)[C@H](OP(=O)([O-])[O-])[C@@H]3O)[C@@H](O)[C@H]2O)C=CC1
- (2-ethylpyridin-4-yl)(imino)methanesulfinate (MNXM818460; metacycM:CPD-19990), C8H10N2O2S, charge 0, SMILES CCC1=CC(C(=N)S(=O)O)=CC=N1
- sulfur dioxide (MNXM4835; chebi:18422), O2S, charge 0, SMILES O=S=O
- NADP(+) (MNXM5; chebi:58349), C21H25N7O17P3, charge -3, SMILES NC(=O)C1=CC=C[N+]([C@@H]2O[C@H](COP(=O)([O-])OP(=O)([O-])OC[C@H]3O[C@@H](N4C=NC5=C4N=CN=C5N)[C@H](OP(=O)([O-])[O-])[C@@H]3O)[C@@H](O)[C@H]2O)=C1
- 2-ethyl-4-amidopyridine (MNXM818461; metacycM:CPD-19991), C8H10N2O, charge 0, SMILES CCC1=CC(C(N)=O)=CC=N1
- H2O (WATER; mnx:WATER), H2O, charge 0, SMILES [H]O[H]
EC numbers: 1.14.13

The same reaction in each source database:
- MetaCyc RXN-18713: (2-ethylpyridin-4-yl)(imino)methanesulfinate + NADPH + dioxygen + H+ => 2-ethyl-4-amidopyridine + sulfur dioxide + NADP+ + H2O
- ModelSEED rxn40591: NADPH + O2 + H+ + (2-ethylpyridin-4-yl)(imino)methanesulfinate = H2O + NADP + Sulfur dioxide + 2-ethyl-4-amidopyridine
